Organism: Staphylococcus epidermidis (strain ATCC 12228 / FDA PCI 1200)

Member: Coproheme decarboxylase, gene chdC (SE_0358), UniProt Q8CTQ2, EC 1.3.98.5
  Fe-coproporphyrin III + 2 H2O2 + 2 H(+) => heme b + 2 CO2 + 4 H2O [RHEA:56516]
  Fe-coproporphyrin III + H2O2 + H(+) => harderoheme III + CO2 + 2 H2O [RHEA:57940]
  harderoheme III + H2O2 + H(+) => heme b + CO2 + 2 H2O [RHEA:57944]
  Cofactors: Fe-coproporphyrin III
  Function: Involved in coproporphyrin-dependent heme b biosynthesis. Catalyzes the decarboxylation of Fe-coproporphyrin III (coproheme) to heme b (protoheme IX), the last step of the pathway. The reaction occurs in a stepwise manner with a three-propionate intermediate.
  Evidence for the pathway: by sequence model
Member: Coproporphyrin III ferrochelatase, gene cpfC (SE_1512), UniProt Q8CNS1, EC 4.99.1.9
  coproporphyrin III + Fe(2+) => Fe-coproporphyrin III + 2 H(+) [RHEA:49572]
  Location: Cytoplasm
  Evidence for the pathway: by sequence model

Pathway: protoheme biosynthesis (porphyrin-containing compound metabolism) in Staphylococcus epidermidis (strain ATCC 12228 / FDA PCI 1200).
